Organism: Homo sapiens

Regulation collected from pathway and interaction resources:
Signalling regulators without a cited paper, each inhibits [this gene product]: MCC [KEGG]
REST (RE1-silencing transcription factor) represses transcription of [this gene product] [ENCODE-proximal, ExTRI, GEREDB, NTNU.Curated, ReMap, TFactS, DoRothEA confidence D; PMID 15857687]
Binding partners, no direction known: SMPDL3A [HPRD, SPIKE; PMID 12442002, 16189514]

Intercellular roles and location: intracellular
NetPath pathways: Androgen receptor (AR)

Target: BRINP1
Identifier: O60477
Protein name: BMP/retinoic acid-inducible neural-specific protein 1